Possible Homo sapiens genes, matched automatically to the figure's text: GC, CYP27A1, CYP3A4, CYP2R1, CASR, PTH, CYP27B1, CYP24A1, VDR

Caption: Vitamin D metabolism and receptor binding pathway in the human body, adapted from Yilmaz et al.46 Figure created using BioRender. vitD, vitamin D; VDR, vitamin D receptor
Paper: Decreased Serum Vitamin D Is Not Associated With Sjögren Disease in European and Asian Subjects. Defne S. Yilmaz, et al. ACR Open Rheumatol. 2026 May;8(5). PMC13239995, F1
Pathway figure: Vitamin D metabolism and receptor binding pathway in the human body, adapted from Yilmaz et al
